Rgs2 (MGI:MGI:1098271)
GO-CAM causal activity model. Organism: Mus musculus.

Annotated activities:
- Rgs2 has GTPase activator activity [PMID 11342430]
- Rgs2 has adenylate cyclase inhibitor activity [PMID 21164481]
- Rgs2 acts causally upstream of or within G protein-coupled receptor signaling pathway [PMID 11342430]
- Rgs2 acts causally upstream of or within brown fat cell differentiation (results in acquisition of features of adipocyte) [PMID 18492766]
- Rgs2 has protein binding; input Fbxo44 [PMID 25970626]
- Rgs2 has protein binding; input Ppp1r9b; occurs in brain [PMID 17464283]
Other statements:
- Rgs2 (located in nucleus) [PMID 11342430]